Organism: Rhodopseudomonas palustris (strain HaA2)

Sub-pathway: isopentenyl diphosphate from 1-deoxy-D-xylulose 5-phosphate
Step 1 of 6: 1-deoxy-D-xylulose 5-phosphate reductoisomerase, gene dxr (RPB_2822), UniProt Q2IW86, EC 1.1.1.267
  1-deoxy-D-xylulose 5-phosphate + NADPH + H(+) => 2-C-methyl-D-erythritol 4-phosphate + NADP(+) [RHEA:13717]
  Cofactors: Mg(2+), Mn(2+)
  Function: Catalyzes the NADPH-dependent rearrangement and reduction of 1-deoxy-D-xylulose-5-phosphate (DXP) to 2-C-methyl-D-erythritol 4-phosphate (MEP).
  Evidence for the pathway: by sequence model
Step 2 of 6: Bifunctional enzyme IspD/IspF, gene ispDF (RPB_2885), UniProt Q2IW23, EC 2.7.7.60, 4.6.1.12
  2-C-methyl-D-erythritol 4-phosphate + CTP + H(+) = 4-CDP-2-C-methyl-D-erythritol + diphosphate [RHEA:13429]
  4-CDP-2-C-methyl-D-erythritol 2-phosphate = 2-C-methyl-D-erythritol 2,4-cyclic diphosphate + CMP [RHEA:23864]
  Cofactors: a divalent metal cation
  Function: Bifunctional enzyme that catalyzes the formation of 4-diphosphocytidyl-2-C-methyl-D-erythritol from CTP and 2-C-methyl-D-erythritol 4-phosphate (MEP) (IspD), and catalyzes the conversion of 4-diphosphocytidyl-2-C-methyl-D-erythritol 2-phosphate (CDP-ME2P) to 2-C-methyl-D-erythritol 2,4-cyclodiphosphate (ME-CPP) with a corresponding release of cytidine 5-monophosphate (CMP) (IspF).
  Evidence for the pathway: by sequence model
Step 3 of 6: 4-diphosphocytidyl-2-C-methyl-D-erythritol kinase, gene ispE (RPB_1086), UniProt Q2J164, EC 2.7.1.148
  4-CDP-2-C-methyl-D-erythritol + ATP = 4-CDP-2-C-methyl-D-erythritol 2-phosphate + ADP + H(+) [RHEA:18437]
  Evidence for the pathway: by sequence model
Step 4 of 6: Bifunctional enzyme IspD/IspF, gene ispDF (RPB_2885), UniProt Q2IW23, EC 2.7.7.60, 4.6.1.12
  2-C-methyl-D-erythritol 4-phosphate + CTP + H(+) = 4-CDP-2-C-methyl-D-erythritol + diphosphate [RHEA:13429]
  4-CDP-2-C-methyl-D-erythritol 2-phosphate = 2-C-methyl-D-erythritol 2,4-cyclic diphosphate + CMP [RHEA:23864]
  Cofactors: a divalent metal cation
  Function: Bifunctional enzyme that catalyzes the formation of 4-diphosphocytidyl-2-C-methyl-D-erythritol from CTP and 2-C-methyl-D-erythritol 4-phosphate (MEP) (IspD), and catalyzes the conversion of 4-diphosphocytidyl-2-C-methyl-D-erythritol 2-phosphate (CDP-ME2P) to 2-C-methyl-D-erythritol 2,4-cyclodiphosphate (ME-CPP) with a corresponding release of cytidine 5-monophosphate (CMP) (IspF).
  Evidence for the pathway: by sequence model
Step 5 of 6: 4-hydroxy-3-methylbut-2-en-1-yl diphosphate synthase (flavodoxin), gene ispG (RPB_0522), UniProt Q2J2S7, EC 1.17.7.3
  (2E)-4-hydroxy-3-methylbut-2-enyl diphosphate + oxidized [flavodoxin] + H2O + 2 H(+) = 2-C-methyl-D-erythritol 2,4-cyclic diphosphate + reduced [flavodoxin] [RHEA:43604]
  Cofactors: [4Fe-4S] cluster
  Function: Converts 2C-methyl-D-erythritol 2,4-cyclodiphosphate (ME-2,4cPP) into 1-hydroxy-2-methyl-2-(E)-butenyl 4-diphosphate.
  Evidence for the pathway: by sequence model

Pathway: isopentenyl diphosphate biosynthesis via DXP pathway (isoprenoid biosynthesis) in Rhodopseudomonas palustris (strain HaA2).
